glmS regulon
Clostridium beijerincki NCIMB 8052, RegPrecise 3

Biological process: Amino sugar metabolism
Effector: Glucosamine-6-phosphate
Regulator family: RF00234
Regulog: glmS - Clostridiaceae
Regulator type: RNA regulatory element
Size: 1 genes in 1 operons
Method: comparative genomics reconstruction; positions are relative to the first gene's start codon

Regulated operons:
Operon glmS
  Element: GTAAATTCAACTATC... at -277 (score 85.5)
  glmS (Cbei_0246): Glucosamine--fructose-6-phosphate aminotransferase [isomerizing] (EC 2.6.1.16)
